A biochemical reaction

Equation
Naringenin chalcone + UDP-glucose <=> 2',4,4',6'-Tetrahydroxychalcone 4'-O-glucoside + UDP

Compounds
- UDP (C00015, C9H14N2O12P2)
- UDP-glucose (C00029, C15H24N2O17P2)
- Naringenin chalcone (C06561, C15H12O5)
- 2',4,4',6'-Tetrahydroxychalcone 4'-O-glucoside (C16407, C21H22O10)

Substrate-product pairs
- UDP / UDP-glucose (RC00005)
- Naringenin chalcone / 2',4,4',6'-Tetrahydroxychalcone 4'-O-glucoside (RC00171)

Pathways
- Flavonoid biosynthesis (map00941)
- Biosynthesis of secondary metabolites (map01110)

Name of this reaction: UDP-alpha-D-glucose:2',4,4',6'-tetrahydroxychalcone 4'-O-beta-D-glucosyltransferase
KEGG reaction R08006

Enzymes
- chalcone 4'-O-glucosyltransferase (EC 2.4.1.286)

Orthologs
- chalcone 4'-O-glucosyltransferase (K21372)

Cross-references
- RHEA: 34294
